NR1H2 (nuclear receptor subfamily 1 group H member 2)
Homo sapiens, TRRUST v2

Content: regulatory links found by sentence-based text mining and checked by hand

Activated targets (3):
- ABCG1 (ATP binding cassette subfamily G member 1): PMID 16141411
- ABCG4 (ATP binding cassette subfamily G member 4): PMID 16141411
- ABCA1 (ATP binding cassette subfamily A member 1): PMID 16141411
